A lipid-related gene of Rattus norvegicus (LIPID MAPS Proteome Database).

EC Number: 3.1.1.-
Summary: serine specific phospholipase that catalyzes the hydrolysis of a fatty acyl residue at the sn-1 position of lysophosphatidylserine and phosphatidylserine [RGD, Feb 2006]
Biophysicochemical Properties: Kinetic parameters: Vmax=2.6 umol/min/mg enzyme with phosphatidylcholine as substrate ; Vmax=0.1 umol/min/mg enzyme with phosphatidylinositol as substrate ;
Function: Hydrolyzes the ester bond at the sn-1 position of glycerophospholipids and produces 2-acyl lysophospholipids. Hydrolyzes phosphatidylserine (PS) in the form of liposomes and 1- acyl-2 lysophosphatidylserine (lyso-PS), but not triolein, phosphatidylcholine (PC), phosphatidylethanolamine (PE), phosphatidic acid (PA) or phosphatidylinositol (PI). Hydrolysis of lyso-PS in peritoneal mast cells activated by receptors for IgE leads to stimulate histamine production
Similarity: Belongs to the AB hydrolase superfamily. Lipase family
Subcellular Location: Secreted .
KEGG pathways: Ras signaling pathway
GO function: hydrolase activity (IEA)
GO process: lipid catabolic process (IEA)
GO component: extracellular vesicular exosome (IEA)
Domains: Alpha/Beta hydrolase fold; Lipase, N-terminal; Lipoprotein_lipase_LIPH; Triacylglycerol lipase family

The entry described above is Pla1a, phospholipase A1 member A (Rattus norvegicus).